19,20-dihydroxydocosapentaenoic acid
Rattus norvegicus, Comparative Toxicogenomics Database, MeSH C000602093

19,20-dihydroxydocosapentaenoic acid results in increased expression of mRNA:
- Cat, Sod1 (PMID 33279658)

19,20-dihydroxydocosapentaenoic acid results in increased expression of protein:
- Nfe2l2 (PMID 33279658)
